Automatic matches of the figure's words to Homo sapiens gene names (unchecked): PLCE1, PIK3CA, PLCD3, PLCD4, PLCB4, PIK3R3, PIK3CG, PTEN, PLCZ1, PIK3CB, PIK3R4, PIK3CD, PLCB3, PLCB2, PLCD1, PLCG1, PLCG2, PIK3R6, PLCB1, PIK3R5

Caption: Model of signaling cascades leading to D. discoideum chemotaxis. cAMP activates multiple pathways. The PI3K and PLA2 pathway are parallel mediators of chemotaxis: either one can mediate chemotaxis, and chemotaxis is blocked nearly completely when both pathways are inhibited. PIP3 is the likely mediator of the PI3K pathway, by recruiting PH-containing proteins modulating the actin cytoskeleton. The messenger of the PLA2 pathway controlling chemotaxis is unknown. The PI3K pathway appears to be controlled by the PLC pathway, presumably at the level of PIP2 degradation, leading to a reduction of membrane-associated PTEN that degrades PIP3. The PLA2 pathway is dependent on cytosolic Ca2+, but it is unknown whether this occurs at the level of PLA2 activation or the action of downstream messengers on the chemotaxis system. Cytosolic Ca2+ is regulated by Ca2+ uptake from the medium (which is both G protein dependent and independent), free fatty acid (FFA)–mediated Ca2+ release from acidic stores, and the IP3 receptor–mediated Ca2+ release from the endoplasmic reticulum.
Paper: Essential role of PI3-kinase and phospholipase A2 in Dictyostelium discoideum chemotaxis. Peter J.M. van Haastert, et al. J Cell Biol. 2007 Jun 4;177(5):809-816. PMC2064281, Figure 6
Pathway figure: Signaling cascades leading to D
